Target: ENDOU
Organism: Homo sapiens
Identifier: P21128
Protein name: Uridylate-specific endoribonuclease

Regulation collected from pathway and interaction resources:
FOXP3 (Forkhead box protein P3) regulates transcription of ENDOU [HTRIdb; PMID 20554955]
MYC (Myc proto-oncogene protein) induces transcription of ENDOU [TFactS; PMID 11085504]

Intercellular roles and location: extracellular, intracellular, ligand, secreted, secreted enzyme, secreted peptidase